Relations of Homo sapiens LINC01186 in Comparative Toxicogenomics Database, through Pathway Commons

LINC01186 is affected by silicon dioxide [PMID 23806026].